Organism: Clostridium beijerincki NCIMB 8052
Source: RegPrecise 3
Regulator type: RNA regulatory element
Size: 1 genes in 1 operons
Method: comparative genomics reconstruction; positions are relative to the first gene's start codon

Regulated operons:
- serS. Element: AAACAGCGATGATAA... at -272 (score 104.6). Genes: serS (Cbei_1431): Seryl-tRNA synthetase (EC 6.1.1.11).

Regulon: T-box(Ser) regulon
Biological process: Amino acid metabolism
Effector: Ser-tRNA
Regulator family: RF00230
Regulog: T-box(Ser) - Clostridiaceae
